Organism: Vibrio fischeri ES114
Source: RegPrecise 3
Regulator type: RNA regulatory element
Size: 16 genes in 3 operons
Method: comparative genomics reconstruction; positions are relative to the first gene's start codon

Regulated operons:
- thiC-thiE-thiF-thiS-thiG-thiH. Element: GAAACTTGTCGGAGT... at -301 (score 77.8). Genes: thiC (VF_0032): Thiamin biosynthesis protein ThiC; thiE (VF_0033): Thiamin-phosphate pyrophosphorylase (EC 2.5.1.3); thiF (VF_0034): Sulfur carrier protein adenylyltransferase ThiF; thiS (VF_2576): Sulfur carrier protein ThiS; thiG (VF_0035): Thiazole biosynthesis protein ThiG; thiH (VF_0036): Thiazole biosynthesis protein ThiH.
- thiD-thiZ-thiX-thiY-tenA-thiM-thiE2. Element: GCCATTAGTCGGGGA... at -199 (score 73). Genes: thiD (VF_A0316): Phosphomethylpyrimidine kinase (EC 2.7.4.7); thiZ (VF_A0317): Hydroxymethylpyrimidine ABC transporter, ATPase component; thiX (VF_A0318): Hydroxymethylpyrimidine ABC transporter, transmembrane component; thiY (VF_A0319): Hydroxymethylpyrimidine ABC transporter, substrate-binding component; tenA (VF_A0320): Thiaminase II (EC 3.5.99.2); thiM (VF_A0321): Hydroxyethylthiazole kinase (EC 2.7.1.50); thiE2 (VF_A0322): Thiamin-phosphate pyrophosphorylase (EC 2.5.1.3).
- thiB-thiP-thiQ. Element: ACTTCTCATCGGGGA... at -165 (score 60.6). Genes: thiB (VF_0267): Thiamin ABC transporter, substrate-binding component; thiP (VF_0268): Thiamin ABC transporter, transmembrane component; thiQ (VF_0269): Thiamin ABC transporter, ATPase component.

Regulon: TPP regulon
Biological process: Thiamine biosynthesis
Effector: Thiamine pyrophosphate
Regulator family: RF00059
Regulog: TPP - Vibrionales
